Pif1 (MGI:MGI:2143057)
GO-CAM causal activity model. Organism: Mus musculus.

Annotated activities:
- Pif1 has protein binding; input Tert [physical interaction: PMID 17130244]
Other statements:
- Pif1 (located in mitochondrion) [mutant phenotype: PMID 23275553]
- Pif1 (located in not mitochondrion) [mutant phenotype: PMID 23275553]
- Pif1 (located in not nucleus) [mutant phenotype: PMID 23275553]
- Pif1 (located in nucleus) [mutant phenotype: PMID 23275553]